Automatic matches of the figure's words to Homo sapiens gene names (unchecked): STAM, GFAP, NCSTN, MTOR, TSC1, RHEB, EIF4B, CA1, RAF1, RAC1, BCR, SYK, CD19, RBL2, PTEN, BAD, PI3, NPB, MDM2

Caption: Orange boxes: WM-266-4 melanoma proteins identified in the present study. Green boxes: proteins that have been missed in this study (for either technical or biological reasons). White boxes: proteins that are missing from human proteome (B). KEGG pathway maps was the bioinformatics tool employed.
Paper: Deep-proteome mapping of WM-266-4 human metastatic melanoma cells: From oncogenic addiction to druggable targets. Eumorphia G. Konstantakou, et al. PLoS One. 2017;12(2):e0171512. PMC5291375, Fig 7
Pathway figure: Deep-proteome mapping of WM-266-4 human metastatic melanoma cells: From oncogenic addiction to druggable targets
